E3 ubiquitin ligase: Ubr4 (ubiquitin protein ligase E3 component n-recognin 4)
Species: Mus musculus
Database: UbiBrowser, known E3 ligase substrates
Description: E3 family: Other

Substrates (1):
- Hat1 (histone aminotransferase 1): In Drosophila and mouse myofibers, loss of UBR4 induces hypertrophy via decreased ubiquitination and degradation of a core set of target proteins, including the HAT1/RBBP4/RBBP7 histone-binding complex; PMID 31365869
